Members of one enzyme class:

- Deleted entry
- Transferred entry: 1.3.8.1 (short-chain acyl-CoA dehydrogenase)
- Transferred entry: 1.3.8.7 (medium-chain acyl-CoA dehydrogenase), 1.3.8.8 (long-chain-acyl-CoA dehydrogenase) and 1.3.8.9 (very-long-chain acyl-CoA dehydrogenase)
- 3-oxosteroid 1-dehydrogenase. a 3-oxosteroid + A = a 3-oxo-Delta(1)-steroid + AH2
- 3-oxo-5alpha-steroid 4-dehydrogenase (acceptor). a 3-oxo-5alpha-steroid + A = a 3-oxo-Delta(4)-steroid + AH2
- 3-oxo-5beta-steroid 4-dehydrogenase. a 3-oxo-5beta-steroid + A = a 3-oxo-Delta(4)-steroid + AH2
- Transferred entry: 1.3.8.6 (glutaryl-CoA dehydrogenase (ETF))
- 2-furoyl-CoA dehydrogenase. 2-furoyl-CoA + A + H2O = 5-hydroxy-2-furoyl-CoA + AH2 + H(+)
- Transferred entry: 1.21.99.1 (beta-cyclopiazonate dehydrogenase)
- Transferred entry: 1.3.8.4 (isovaleryl-CoA dehydrogenase)
- Transferred entry: 1.3.5.2 (dihydroorotate dehydrogenase (quinone))
- Transferred entry: 1.3.8.5 (short-chain 2-methylacyl-CoA dehydrogenase)
- Transferred entry: 1.3.8.8 (long-chain-acyl-CoA dehydrogenase)
- cyclohexanone dehydrogenase. cyclohexanone + A = cyclohex-2-enone + AH2
- Transferred entry: 1.3.7.8 (benzoyl-CoA reductase)
- isoquinoline 1-oxidoreductase. isoquinoline + A + H2O = isoquinolin-1(2H)-one + AH2
- quinoline 2-oxidoreductase. quinoline + A + H2O = quinolin-2(1H)-one + AH2
- quinaldate 4-oxidoreductase. quinaldate + A + H2O = kynurenate + AH2
- quinoline-4-carboxylate 2-oxidoreductase. quinoline-4-carboxylate + A + H2O = 2-oxo-1,2-dihydroquinoline-4-carboxylate + AH2
- Transferred entry: 1.1.7.1 (4-hydroxybenzoyl-CoA reductase)
- Transferred entry: 1.3.8.3 ((R)-benzylsuccinyl-CoA dehydrogenase)
- Transferred entry: 1.3.98.3 (coproporphyrinogen dehydrogenase)
- all-trans-retinol 13,14-reductase. all-trans-13,14-dihydroretinol + A = all-trans-retinol + AH2
- Transferred entry: 1.3.8.16 (2-amino-4-deoxychorismate dehydrogenase)
- carvone reductase. (1) (1R,4R)-dihydrocarvone + A = (R)-carvone + AH2. (2) (1R,4S)-isodihydrocarvone + A = (S)-carvone + AH2
- all-trans-zeta-carotene desaturase. all-trans-zeta-carotene + 2 A = all-trans-lycopene + 2 AH2
- 1-hydroxycarotenoid 3,4-desaturase. rhodopin + A = (3E)-3,4-didehydrorhodopin + AH2
- phytoene desaturase (neurosporene-forming). 15-cis-phytoene + 3 A = all-trans-neurosporene + 3 AH2
- phytoene desaturase (zeta-carotene-forming). 15-cis-phytoene + 2 A = all-trans-zeta-carotene + 2 AH2
- phytoene desaturase (3,4-didehydrolycopene-forming). 15-cis-phytoene + 5 A = all-trans-3,4-didehydrolycopene + 5 AH2
- phytoene desaturase (lycopene-forming). 15-cis-phytoene + 4 A = all-trans-lycopene + 4 AH2
- glutaryl-CoA dehydrogenase (acceptor). glutaryl-CoA + A = (2E)-glutaconyl-CoA + AH2
- urocanate reductase. dihydrourocanate + A = urocanate + AH2
- Transferred entry: 1.3.7.11 (2,3-bis-O-geranylgeranyl-sn-glycero-phospholipid reductase)
- Transferred entry: 1.3.7.15 (chlorophyllide a reductase)
- cypemycin cysteine dehydrogenase (decarboxylating). [cypemycin](1-18)-L-Cys-L-Leu-L-Val-L-Cys + A = C(3,19),S(21)-[cypemycin](1-18)-L-Ala-L-Leu-N-thioethenyl-L-valinamide + hydrogen sulfide + AH2 + CO2
- 1-hydroxy-2-isopentenylcarotenoid 3,4-desaturase. (1) dihydroisopentenyldehydrorhodopin + A = isopentenyldehydrorhodopin + AH2. (2) dihydrobisanhydrobacterioruberin + A = bisanhydrobacterioruberin + AH2
- menaquinone-9beta-reductase. menaquinone-9 + AH2 = beta-dihydromenaquinone-9 + A
- carotenoid phi-ring synthase. a carotenoid beta-end derivative + 2 A = a carotenoid phi-end derivative + 2 AH2
- carotenoid chi-ring synthase. a carotenoid beta-end derivative + 2 A = a carotenoid chi-end derivative + 2 AH2
- 3-(methylsulfanyl)propanoyl-CoA 2-dehydrogenase. 3-(methylsulfanyl)propanoyl-CoA + oxidized [electron-transfer flavoprotein] + H(+) = 3-(methylsulfanyl)acryloyl-CoA + reduced [electron-transfer flavoprotein]
- 3-hydroxybenzoyl-CoA reductase. 3-hydroxybenzoyl-CoA + AH2 + 2 ATP + 2 H2O = 3-hydroxycyclohexa-1,5-diene-1-carbonyl-CoA + A + 2 ADP + 2 phosphate + 2 H(+)
- Transferred entry: 4.1.99.19 (2-iminoacetate synthase)
- Transferred entry: 1.3.99.36 (cypemycin cysteine dehydrogenase (decarboxylating))

These make up enzyme class EC 1.3.99.-: Oxidoreductases > Acting on the CH-CH group of donors > With other acceptors.
